Phasmaviridae RNA-directed RNA polymerase
KEGG ortholog K26693
Symbol: RdRp

[Functional classification]
  KEGG Orthology (KO) > Not Included in Pathway or Brite > Unclassified: genetic information processing > Viral proteins
